Adiponectin-mediated signaling pathway in HSCs
Adiponectin inhibits hepatic stellate cell activation by targeting the PTEN/AKT pathway. Pradeep Kumar, et al. Biochim Biophys Acta Mol Basis Dis. 2018 Oct;1864(10):3537-3545. PMC6529190, F10

Adiponectin-mediated signaling pathway in HSCs. Adiponectin binds with adiponectin receptors (RI, R2) and induces phosphorylation of AMPK via APPL1. Adiponectin treatment induces expression of miR-29b, which leads to reduced expression of DNMT3B. The resulting reduction in DNA methylation causes upregulation of PTEN expression. Arrow-headed indicates activation, whereas bar-headed lines indicate inhibition. *novel findings of the current study.

Text mining of the figure suggests these Homo sapiens genes: ADIPOR1, ADIPOR2, APPL1, DNMT3B, PTEN
Text mining of the figure suggests these Mus musculus genes: Adipor1, Adipor2, Appl1, Dnmt3b, Pten
